NAD phosphorylation and transhydrogenation

Organism: Homo sapiens
Source: HumanCyc (gene list; steps from MetaCyc)

Reactions in order:
1. NAD+ + ATP => ADP + H+ + NADP+ (EC 2.7.1.23; NAD-KIN-RXN)
   enzyme: NAD kinase, encoded by NADK; located in cytosol
2. NADPH [mitochondrial intermembrane space] + NAD+ [mitochondrial intermembrane space] + H+ [mitochondrial intermembrane space] <=> H+ [cytosol] + NADH [mitochondrial intermembrane space] + NADP+ [mitochondrial intermembrane space] (EC 1.6.1.2; TRANS-RXN0-277)
   enzyme: NAD(P) transhydrogenase, encoded by NNT; located in mitochondrial inner membrane

Genes (3): NADK, NNT, NADK2

Identifier: NADPHOS-DEPHOS-PWY-1
Pathway class: NAD Metabolism
Expected taxonomic range: Bacteria; Archaea; Eukaryota
